JWS Online model venturelli4


| Name | Definition |
|---|
| Id | Name | Spatial dimensions | Size | |
|---|---|---|---|---|
| default | — | 0.0 | 1.0 |
| Id | Name | Initial quantity | Compartment | Fixed | |
|---|---|---|---|---|---|
| x1 | — | 1.0 | default | ✔ | |
| x10 | — | 1.0 | default | ✔ | |
| x11 | — | 1.0 | default | ✔ | |
| x12 | — | 1.0 | default | ✔ | |
| x2 | — | 1.0 | default | ✔ | |
| x3 | — | 1.0 | default | ✔ | |
| x4 | — | 1.0 | default | ✔ | |
| x5 | — | 1.0 | default | ✔ | |
| x6 | — | 1.0 | default | ✔ | |
| x7 | — | 1.0 | default | ✔ | |
| x8 | — | 1.0 | default | ✔ | |
| x9 | — | 1.0 | default | ✔ | |
| xBH | — | 0.01 | default | ✘ | |
| xBO | — | 0.01 | default | ✘ | |
| xBT | — | 0.01 | default | ✘ | |
| xBU | — | 0.01 | default | ✘ | |
| xBV | — | 0.01 | default | ✘ | |
| xCA | — | 0.01 | default | ✘ | |
| xCH | — | 0.01 | default | ✘ | |
| xDP | — | 0.01 | default | ✘ | |
| xEL | — | 0.01 | default | ✘ | |
| xER | — | 0.01 | default | ✘ | |
| xFP | — | 0.01 | default | ✘ | |
| xPC | — | 0.01 | default | ✘ |

| Definition |
|---|
| Id | Name | Objective coefficient | Reaction Equation and Kinetic Law | Flux bounds | |
|---|---|---|---|---|---|
| v1 | — | x1 = xBH xBH * (uBH + xBH * aBHBH + xCA * aBHCA + xBU * aBHBU + xPC * aBHPC + xBO * aBHBO + xBV * aBHBV + xBT * aBHBT + xEL * aBHEL + xFP * aBHFP + xCH * aBHCH + xDP * aBHDP + xER * aBHER) | |||
| v10 | — | x10 = xCH xCH * (uCH + xBH * aCHBH + xCA * aCHCA + xBU * aCHBU + xPC * aCHPC + xBO * aCHBO + xBV * aCHBV + xBT * aCHBT + xEL * aCHEL + xFP * aCHFP + xCH * aCHCH + xDP * aCHDP + xER * aCHER) | |||
| v11 | — | x11 = xDP xDP * (uDP + xBH * aDPBH + xCA * aDPCA + xBU * aDPBU + xPC * aDPPC + xBO * aDPBO + xBV * aDPBV + xBT * aDPBT + xEL * aDPEL + xFP * aDPFP + xCH * aDPCH + xDP * aDPDP + xER * aDPER) | |||
| v12 | — | x12 = xER xER * (uER + xBH * aERBH + xCA * aERCA + xBU * aERBU + xPC * aERPC + xBO * aERBO + xBV * aERBV + xBT * aERBT + xEL * aEREL + xFP * aERFP + xCH * aERCH + xDP * aERDP + xER * aERER) | |||
| v2 | — | x2 = xCA xCA * (uCA + xBH * aCABH + xCA * aCACA + xBU * aCABU + xPC * aCAPC + xBO * aCABO + xBV * aCABV + xBT * aCABT + xEL * aCAEL + xFP * aCAFP + xCH * aCACH + xDP * aCADP + xER * aCAER) | |||
| v3 | — | x3 = xBU xBU * (uBU + xBH * aBUBH + xCA * aBUCA + xBU * aBUBU + xPC * aBUPC + xBO * aBUBO + xBV * aBUBV + xBT * aBUBT + xEL * aBUEL + xFP * aBUFP + xCH * aBUCH + xDP * aBUDP + xER * aBUER) | |||
| v4 | — | x4 = xPC xPC * (uPC + xBH * aPCBH + xCA * aPCCA + xBU * aPCBU + xPC * aPCPC + xBO * aPCBO + xBV * aPCBV + xBT * aPCBT + xEL * aPCEL + xFP * aPCFP + xCH * aPCCH + xDP * aPCDP + xER * aPCER) | |||
| v5 | — | x5 = xBO xBO * (uBO + xBH * aBOBH + xCA * aBOCA + xBU * aBOBU + xPC * aBOPC + xBO * aBOBO + xBV * aBOBV + xBT * aBOBT + xEL * aBOEL + xFP * aBOFP + xCH * aBOCH + xDP * aBODP + xER * aBOER) | |||
| v6 | — | x6 = xBV xBV * (uBV + xBH * aBVBH + xCA * aBVCA + xBU * aBVBU + xPC * aBVPC + xBO * aBVBO + xBV * aBVBV + xBT * aBVBT + xEL * aBVEL + xFP * aBVFP + xCH * aBVCH + xDP * aBVDP + xER * aBVER) | |||
| v7 | — | x7 = xBT xBT * (uBT + xBH * aBTBH + xCA * aBTCA + xBU * aBTBU + xPC * aBTPC + xBO * aBTBO + xBV * aBTBV + xBT * aBTBT + xEL * aBTEL + xFP * aBTFP + xCH * aBTCH + xDP * aBTDP + xER * aBTER) | |||
| v8 | — | x8 = xEL xEL * (uEL + xBH * aELBH + xCA * aELCA + xBU * aELBU + xPC * aELPC + xBO * aELBO + xBV * aELBV + xBT * aELBT + xEL * aELEL + xFP * aELFP + xCH * aELCH + xDP * aELDP + xER * aELER) | |||
| v9 | — | x9 = xFP xFP * (uFP + xBH * aFPBH + xCA * aFPCA + xBU * aFPBU + xPC * aFPPC + xBO * aFPBO + xBV * aFPBV + xBT * aFPBT + xEL * aFPEL + xFP * aFPFP + xCH * aFPCH + xDP * aFPDP + xER * aFPER) |
| Id | Value | |
|---|---|---|
| aBHBH | -0.9118 | |
| aBHBO | -0.2145 | |
| aBHBT | -0.2718 | |
| aBHBU | -0.2275 | |
| aBHBV | -0.1294 | |
| aBHCA | -0.3058 | |
| aBHCH | -0.3478 | |
| aBHDP | -0.9002 | |
| aBHEL | 0.1764 | |
| aBHER | -0.5455 | |
| aBHFP | -0.2307 | |
| aBHPC | -0.5286 | |
| aBOBH | 0.0 | |
| aBOBO | -0.7339 | |
| aBOBT | -0.6235 | |
| aBOBU | -0.6317 | |
| aBOBV | -0.515 | |
| aBOCA | 0.0 | |
| aBOCH | -0.5069 | |
| aBODP | 0.0 | |
| aBOEL | 1.7566 | |
| aBOER | 0.0 | |
| aBOFP | -0.2087 | |
| aBOPC | 0.0 | |
| aBTBH | 0.0 | |
| aBTBO | -0.8193 | |
| aBTBT | -0.9067 | |
| aBTBU | -0.7538 | |
| aBTBV | -0.7552 | |
| aBTCA | 0.0 | |
| aBTCH | -0.0864 | |
| aBTDP | 0.0 | |
| aBTEL | 2.2719 | |
| aBTER | -0.7375 | |
| aBTFP | -0.7033 | |
| aBTPC | 0.0 | |
| aBUBH | 0.0 | |
| aBUBO | -0.9208 | |
| aBUBT | -0.8155 | |
| aBUBU | -0.8804 | |
| aBUBV | -0.5498 | |
| aBUCA | 0.0 | |
| aBUCH | 0.0656 | |
| aBUDP | 0.0 | |
| aBUEL | 3.3782 | |
| aBUER | 0.0 | |
| aBUFP | -0.7822 | |
| aBUPC | 0.0 | |
| aBVBH | 0.1366 | |
| aBVBO | -0.5556 | |
| aBVBT | -0.6416 | |
| aBVBU | -0.5837 | |
| aBVBV | -0.6597 | |
| aBVCA | -0.6566 | |
| aBVCH | -0.0468 | |
| aBVDP | -0.1062 | |
| aBVEL | 1.3026 | |
| aBVER | 0.0 | |
| aBVFP | -0.6379 | |
| aBVPC | 0.0 | |
| aCABH | 0.4526 | |
| aCABO | -0.2776 | |
| aCABT | -0.2736 | |
| aCABU | -0.2614 | |
| aCABV | -0.1679 | |
| aCACA | -0.829 | |
| aCACH | 0.3118 | |
| aCADP | 0.0 | |
| aCAEL | -0.4475 | |
| aCAER | 0.0 | |
| aCAFP | -1.121 | |
| aCAPC | -0.6709 | |
| aCHBH | 0.0 | |
| aCHBO | -0.4645 | |
| aCHBT | -0.6319 | |
| aCHBU | -0.1511 | |
| aCHBV | 0.039 | |
| aCHCA | -0.2413 | |
| aCHCH | -1.4543 | |
| aCHDP | -2.157 | |
| aCHEL | 0.0239 | |
| aCHER | -0.4394 | |
| aCHFP | -0.5069 | |
| aCHPC | -0.771 | |
| aDPBH | 0.0 | |
| aDPBO | -0.2028 | |
| aDPBT | -0.1999 | |
| aDPBU | -0.1763 | |
| aDPBV | -0.026 | |
| aDPCA | 0.042 | |
| aDPCH | -0.151 | |
| aDPDP | -1.2535 | |
| aDPEL | 0.1756 | |
| aDPER | 0.0 | |
| aDPFP | 0.0 | |
| aDPPC | -0.4333 | |
| aELBH | 0.6924 | |
| aELBO | -0.1141 | |
| aELBT | -0.1688 | |
| aELBU | -0.1241 | |
| aELBV | -0.0493 | |
| aELCA | -1.098 | |
| aELCH | 0.0 | |
| aELDP | -0.4084 | |
| aELEL | -2.4418 | |
| aELER | 0.0 | |
| aELFP | -0.1531 | |
| aELPC | -1.0774 | |
| aERBH | 1.3433 | |
| aERBO | -0.0203 | |
| aERBT | 0.0 | |
| aERBU | -0.0613 | |
| aERBV | -0.0296 | |
| aERCA | 0.0 | |
| aERCH | 1.0831 | |
| aERDP | 0.0 | |
| aEREL | -0.1385 | |
| aERER | -1.2705 | |
| aERFP | -0.1676 | |
| aERPC | 0.0 | |
| aFPBH | 0.9613 | |
| aFPBO | -0.0993 | |
| aFPBT | -0.0685 | |
| aFPBU | 0.2313 | |
| aFPBV | 0.7585 | |
| aFPCA | 0.0 | |
| aFPCH | 0.4481 | |
| aFPDP | 1.0147 | |
| aFPEL | -0.768 | |
| aFPER | 0.0 | |
| aFPFP | -1.0382 | |
| aFPPC | -0.402 | |
| aPCBH | 0.0 | |
| aPCBO | -0.2646 | |
| aPCBT | -0.3033 | |
| aPCBU | -0.3237 | |
| aPCBV | -0.2017 | |
| aPCCA | -0.5596 | |
| aPCCH | 0.265 | |
| aPCDP | -0.9771 | |
| aPCEL | -0.9041 | |
| aPCER | -0.8171 | |
| aPCFP | -0.4053 | |
| aPCPC | -0.6217 | |
| fBH | 0.0 | |
| fBO | 0.0 | |
| fBT | 0.0 | |
| fBU | 0.0 | |
| fBV | 0.0 | |
| fCA | 0.0 | |
| fCH | 0.0 | |
| fDP | 0.0 | |
| fEL | 0.0 | |
| fER | 0.0 | |
| fFP | 0.0 | |
| fPC | 0.0 | |
| uBH | 0.2453 | |
| uBO | 0.4777 | |
| uBT | 0.5979 | |
| uBU | 0.5841 | |
| uBV | 0.4573 | |
| uCA | 0.2464 | |
| uCH | 0.5025 | |
| uDP | 0.2321 | |
| uEL | 0.4021 | |
| uER | 0.1558 | |
| uFP | 0.2192 | |
| uPC | 0.2375 |
| Id | Value | Reaction |
|---|
| Definition | |
|---|---|
| fBO = xBO / (xBH + xCA + xBU + xPC + xBO + xBV + xBT + xEL + xFP + xCH + xDP + xER) | |
| fCH = xCH / (xBH + xCA + xBU + xPC + xBO + xBV + xBT + xEL + xFP + xCH + xDP + xER) | |
| fBT = xBT / (xBH + xCA + xBU + xPC + xBO + xBV + xBT + xEL + xFP + xCH + xDP + xER) | |
| fEL = xEL / (xBH + xCA + xBU + xPC + xBO + xBV + xBT + xEL + xFP + xCH + xDP + xER) | |
| fFP = xFP / (xBH + xCA + xBU + xPC + xBO + xBV + xBT + xEL + xFP + xCH + xDP + xER) | |
| fBH = xBH / (xBH + xCA + xBU + xPC + xBO + xBV + xBT + xEL + xFP + xCH + xDP + xER) | |
| fBU = xBU / (xBH + xCA + xBU + xPC + xBO + xBV + xBT + xEL + xFP + xCH + xDP + xER) | |
| fBV = xBV / (xBH + xCA + xBU + xPC + xBO + xBV + xBT + xEL + xFP + xCH + xDP + xER) | |
| fPC = xPC / (xBH + xCA + xBU + xPC + xBO + xBV + xBT + xEL + xFP + xCH + xDP + xER) | |
| fER = xER / (xBH + xCA + xBU + xPC + xBO + xBV + xBT + xEL + xFP + xCH + xDP + xER) | |
| fDP = xDP / (xBH + xCA + xBU + xPC + xBO + xBV + xBT + xEL + xFP + xCH + xDP + xER) | |
| fCA = xCA / (xBH + xCA + xBU + xPC + xBO + xBV + xBT + xEL + xFP + xCH + xDP + xER) |
| Definition |
|---|
| Definition |
|---|
| Definition |
|---|
| Trigger | Assignments | |
|---|---|---|
| gt(time, 24) | xER = 0.05 * xER; xBH = 0.05 * xBH; xCA = 0.05 * xCA; xBU = 0.05 * xBU; xPC = 0.05 * xPC; xBO = 0.05 * xBO; xBV = 0.05 * xBV; xBT = 0.05 * xBT; xEL = 0.05 * xEL; xFP = 0.05 * xFP; xCH = 0.05 * xCH; xDP = 0.05 * xDP | |
| gt(time, 48) | xBH = 0.05 * xBH; xCA = 0.05 * xCA; xBU = 0.05 * xBU; xPC = 0.05 * xPC; xBO = 0.05 * xBO; xBV = 0.05 * xBV; xBT = 0.05 * xBT; xEL = 0.05 * xEL; xFP = 0.05 * xFP; xCH = 0.05 * xCH; xDP = 0.05 * xDP; xER = 0.05 * xER |